TPP - Corynebacteriaceae
Corynebacteriaceae, RegPrecise 3

Biological process: Thiamine biosynthesis
Effector: Thiamine pyrophosphate
Regulator family: RF00059
Regulator type: RNA regulatory element
Genomes: Corynebacterium efficiens YS-314 (12 genes); Corynebacterium glutamicum ATCC 13032 (13 genes); Corynebacterium diphtheriae NCTC 13129 (11 genes); Corynebacterium jeikeium K411 (7 genes); Corynebacterium urealyticum DSM 7109 (12 genes); Corynebacterium aurimucosum ATCC 700975 (10 genes); Corynebacterium amycolatum SK46 (5 genes); Corynebacterium kroppenstedtii DSM 44385 (10 genes)

Regulated gene orthologs, most conserved first:
- thiC (Phosphomethylpyrimidine synthase): 8 of 8 genomes (CE1407, cg1476, DIP0029, jk0855, cur_1103, cauri_1573, CORAM0001_0557, ckrop_1709)
- thiO (Glycine oxidase ThiO (EC 1.4.3.19)): 8 of 8 genomes (CE1934, cg2237, DIP0031, jk0852, cur_1106, cauri_1575, CORAM0001_1432, ckrop_1717)
- thiS (Sulfur carrier protein ThiS): 8 of 8 genomes (CE1935, cg2238, DIP0032, jk0851, cur_1107, cauri_1576, CORAM0001_1431, ckrop_1716)
- thiG (Thiazole synthase): 8 of 8 genomes (CE1936, cg2239, DIP0033, jk0850, cur_1108, cauri_1577, CORAM0001_1430, ckrop_1715)
- thiF (Sulfur carrier protein adenylyltransferase ThiF): 8 of 8 genomes (CE1937, cg2240, DIP0034, jk0849, cur_1109, cauri_1578, CORAM0001_1429, ckrop_1714)
- thiE (Thiamin-phosphate pyrophosphorylase (EC 2.5.1.3)): 7 of 8 genomes (CE1933, cg2236, DIP0030, jk0854, cur_1104, cauri_1574, ckrop_1710)
- ykoE (Substrate-specific component YkoE of thiamin-regulated ECF transporter for HydroxyMethylPyrimidine): 6 of 8 genomes (CE1134, cg1227, DIP0951, cur_0414, cauri_0372, ckrop_0610)
- ykoD (Duplicated ATPase component YkoD of energizing module of thiamin-regulated ECF transporter for HydroxyMethylPyrimidine): 6 of 8 genomes (CE1135, cg1228, DIP0953, cur_0415, cauri_0373, ckrop_0611)
- ykoC (Transmembrane component YkoC of energizing module of thiamin-regulated ECF transporter for HydroxyMethylPyrimidine): 6 of 8 genomes (CE1136, cg1229, DIP0954, cur_0416, cauri_0374, ckrop_0612)
- hmpK (predicted hydroxymethylpyrimidine kinase): 6 of 8 genomes (CE1137, cg1230, DIP0955, cur_0417, cauri_0375, ckrop_0613)
- thiM (Hydroxyethylthiazole kinase (EC 2.7.1.50)): 2 of 8 genomes (CE1592, cg1655)
- thiED-tenA (Thiamin-phosphate pyrophosphorylase (EC 2.5.1.3) / Phosphomethylpyrimidine kinase (EC 2.7.4.7) / Thiaminase II (EC 3.5.99.2)): 2 of 8 genomes (CE1591, cg1654)
- cg0121 (major facilitator superfamily permease): 2 of 8 genomes (jk0853, cur_1105)
- oarX (3-ketoacyl-(acyl-carrier-protein) reductase (EC 1.1.1.100)): 1 of 8 genomes (cg0825)
- thiD (Phosphomethylpyrimidine kinase (EC 2.7.4.7)): 1 of 8 genomes (DIP0035)
- thiD-tenA (Phosphomethylpyrimidine kinase (EC 2.7.4.7) / Thiaminase II (EC 3.5.99.2)): 1 of 8 genomes (cur_0377)
